dethiobiotin synthase (EC 6.3.3.3): catalytic mechanism

Dethiobiotin synthase is the penultimate enzyme in the biotin synthesis pathway in E. coli and other microorganisms. The enzyme catalyses the formation of the ureido ring of dethiobiotin from (7R,8S)-7,8-diaminononanic acid (DAPA) and carbon dioxide. The enzyme requires ATP and divalent cations as cofactors. The enzyme represents a third enzymatic mechanism for carboxylation reactions, after the biotin-dependent carboxylases and ribulose-bisphosphate carboxylase.
Reference protein: ATP-dependent dethiobiotin synthetase BioD 1, bioD1 (P13000) of Escherichia coli (strain K12)
Reaction: ATP(4-) (CHEBI:30616) + carbon dioxide (CHEBI:16526) + 7,8-diaminononanoate (CHEBI:17830) => dethiobiotin(1-) (CHEBI:57861) + ADP(3-) (CHEBI:456216) + hydrogenphosphate (CHEBI:43474) + hydron (CHEBI:15378)

Mechanism proposal 1 (rating 3 of 3): Detailed mechanistic information is sparse. However, speculations can be made on the basis of site-directed mutagenesis and crystal structures. The first step in the reaction is the formation of a carbamate of the substrate DAPA. Evidence is conflicting over whether this is on the N7 or N8 position of the substrate. The second step is the formation of a carbamic-phosphoric mixed anhydride as a second intermediate, followed by ring closure. This is most likely to occur via nucleophilic attack of the activated carbamate with a substrate nitrogen, with release of inorganic phosphate.
Step 1. Water deprotonates the 7,8-diaminononanoate substrate, activating it for a nucleophilic attack upon the carbon dioxide in an addition reaction. Lys37 stabilises the formation of the negatively charged intermediate.
Step 2. The carboxylated intermediate acts as a nucleophile and attacks the gamma phosphate of ATP in a substitution reaction. Lys37, Lys15 and two Mg(II) ions stabilise the intermediates.
Step 3. The newly attached phosphate group deprotonates the terminal primary amine, which in turn acts as a nucleophile to attack the phosphorylated carbonyl carbon in an internal addition reaction. Lys37, Lys15 and the main chain amide of Ser41 all stabilise the intermediates.
Step 4. The oxyanion formed re-forms the carbonyl group, cleaving the P-O bond in a conjugate base elimination reaction. The leaving phosphate group deprotonates the newly formed secondary amine. Lys15, Lys37 and the main chain amide of Ser41 all stabilise the intermediates.
Chemical components: bimolecular nucleophilic addition, intramolecular nucleophilic addition, cyclisation, intermediate terminated, overall product formed, bimolecular nucleophilic substitution, unimolecular elimination by the conjugate base, intermediate collapse, dephosphorylation, overall reactant used, intermediate formation, proton transfer
References: Snapshot of a phosphorylated substrate intermediate by kinetic crystallography (PMID:9576910); Crystal structure of two quaternary complexes of dethiobiotin synthetase, enzyme-MgADP-AlF3-diaminopelargonic acid and enzyme-MgADP-dethiobiotin-phosphate; implications for catalysis (PMID:9865950); Active Site Mutants ofEscherichia coliDethiobiotin Synthetase: Effects of Mutations on Enzyme Catalytic and Structural Properties (PMID:9125495); Mechanism of an ATP-dependent carboxylase, dethiobiotin synthetase, based on crystallographic studies of complexes with substrates and a reaction intermediate. (PMID:7669756); doi:10.1039/c39940000559; doi:10.1039/c39940000759; Closing in on complete pathways of biotin biosynthesis (PMID:21437340); doi:10.1016/s0076-6879(97)79042-6; Structural Characterization of theMycobacterium tuberculosisBiotin Biosynthesis Enzymes 7,8-Diaminopelargonic Acid Synthase and Dethiobiotin Synthetase, (PMID:20565114)

Catalytic residues:
- Thr12 (Thr11 in PDB 1bs1 chain A, CATH 3.40.50.300): electrostatic stabiliser
- Lys38 (Lys37 in PDB 1bs1 chain A, CATH 3.40.50.300): electrostatic stabiliser, hydrogen bond donor
- Lys16 (Lys15 in PDB 1bs1 chain A, CATH 3.40.50.300): electrostatic stabiliser, hydrogen bond donor
- Ser42 (Ser41 in PDB 1bs1 chain A, CATH 3.40.50.300), main-N: electrostatic stabiliser, hydrogen bond donor
- Asp55 (Asp54 in PDB 1bs1 chain A, CATH 3.40.50.300): metal ligand
- Thr17 (Thr16 in PDB 1bs1 chain A, CATH 3.40.50.300): metal ligand
- Glu13 (Glu12 in PDB 1bs1 chain A, CATH 3.40.50.300): metal ligand
- Ser42 (Ser41 in PDB 1bs1 chain A, CATH 3.40.50.300): electrostatic stabiliser, increase basicity
- Glu116 (Glu115 in PDB 1bs1 chain A, CATH 3.40.50.300): metal ligand
